# Aspartate--tRNA ligase, cytoplasmic (DARS, UniProt P14868)

Organism: Homo sapiens
EC: 6.1.1.12
Copies in the complex: 2

## Reactions catalysed
Adenosine triphosphate + L-Aspartic acid + tRNA(Asp) <=> Adenosine monophosphate + Pyrophosphate + L-Aspartyl-tRNA(Asp)

## Function
Catalyzes the specific attachment of an amino acid to its cognate tRNA in a 2 step reaction: the amino acid (AA) is first activated by ATP to form AA-AMP and then transferred to the acceptor end of the tRNA.